Drug: Panazepide (JAN)
KEGG drug D01858
Also called: Pranazepide; FK 480; FR 120480

Properties
* Formula: C26H19FN4O2
* Exact mass: 438.1492
* Mol weight: 438.45

Efficacy
* Anti-inflammatory, Cholecystokinin receptor antagonist

Targets
* CCKAR
* CCKBR

Pathways of the targets
* Neuroactive ligand-receptor interaction (hsa04080)

Classification
* Target-based classification of drugs > G Protein-coupled receptors > Rhodopsin family > Cholecystokinin > CCKAR
* Target-based classification of drugs > G Protein-coupled receptors > Rhodopsin family > Cholecystokinin > CCKBR

Cross-references
* CAS: 150408-73-4
* PubChem: 7848920
* ChEBI: 32039
* LigandBox: D01858
* NIKKAJI: J555.681C
